Reaction: PMF (MNXM01) [side 1] + dopamine (MNXM205) [side 1] = PMF (MNXM01) [side 2] + dopamine (MNXM205) [side 2]
Mass and charge balanced. Transport between compartments.
Compounds:
- PMF (MNXM01; mnx:PMF), H, charge 1, SMILES [H+]
- dopamine (MNXM205; chebi:59905), C8H12NO2, charge 1, SMILES [NH3+]CCC1=CC=C(O)C(O)=C1

The same reaction in each source database:
- BiGG: H+ [cytosol] + Dopamine [cytosol] = Dopamine [extracellular] + H+ [extracellular]
- VMH: h [extracellular] + Dopamine [extracellular] => h [cytosol] + Dopamine [cytosol]
- VMH: h [cytosol] + Dopamine [cytosol] => h [extracellular] + Dopamine [extracellular]
- VMH: h [cytosol] + Dopamine [cytosol] => h [periplasm] + Dopamine [periplasm]
- VMH: h [cytosol] + Dopamine [cytosol] => h [mitochondrion] + Dopamine [mitochondrion]

Names: Dopa Transport by Ent4

Source identifiers: BiGG DOPAENT4tc, VMH DOPAENT4tc, VMH DOPAt2, VMH DOPAt2pp, VMH HMR_7760
MetaNetX MNXR155997
